A KEGG ortholog group

## Functional classification
KEGG Orthology (KO) > Brite Hierarchies > Protein families: signaling and cellular processes > Transporters
Transporters > Other transporters > Electrochemical potential-driven transporters

The ortholog described above: heme transporter
KEGG ortholog K20466
Symbol: mmpL11

## Genes in model organisms
Mycobacterium tuberculosis H37Rv: mmpL11

## Cross-references
COG: COG2409
TC: 2.A.6.5.5

## References
Owens CP et al. The Mycobacterium tuberculosis secreted protein Rv0203 transfers heme to membrane proteins MmpL3 and MmpL11. J Biol Chem 288:21714-28 (2013) PMID:23760277
